ModelSEED model template for human. Each reaction is followed by the functional roles that bring it into a model.

NADPH + H+ + Caffeyl aldehyde <=> NADP + Caffeyl alcohol (rxn04425; conditional)
  requires: cinnamyl-alcohol dehydrogenase (EC 1.1.1.195)
S-Adenosyl-L-methionine + Caffeyl aldehyde <=> S-Adenosyl-homocysteine + H+ + Ferulaldehyde (rxn04428; conditional)
NADP + CoA + Ferulaldehyde <=> NADPH + H+ + Feruloyl-CoA (rxn01570; conditional)
ATP + CoA + Ferulate <=> PPi + AMP + Feruloyl-CoA (rxn01571; conditional)
S-Adenosyl-L-methionine + Isoeugenol <=> S-Adenosyl-homocysteine + H+ + Isomethyleugenol (rxn05007; conditional)
N1,N5,N10-Triferuloyl spermidine => N1,N5,N10-Tricaffeoyl spermidine (rxn15889; gapfilling)
N1,N5,N10-Triferuloyl spermidine => N1,N5,N10-Tri-(hydroxyferuloyl)-spermidine (rxn15890; gapfilling)
S-Adenosyl-L-methionine + N1,N5,N10-Tri-(hydroxyferuloyl)-spermidine <=> S-Adenosyl-homocysteine + H+ + N1,N5-Tri-di(hydroxyferuloyl)-N10-sinapoyl-spermidine (rxn15891; gapfilling)
S-Adenosyl-L-methionine + Eugenol <=> S-Adenosyl-homocysteine + H+ + O-Methyleugenol (rxn24200; gapfilling)
S-Adenosyl-L-methionine + Chavicol <=> S-Adenosyl-homocysteine + H+ + Estragole (rxn24201; gapfilling)
ATP + CoA + Sinapate <=> PPi + AMP + Sinapoyl-CoA (rxn01590; conditional)
S-Adenosyl-L-methionine + 5-Hydroxyferulate <=> S-Adenosyl-homocysteine + H+ + Sinapate (rxn01712; conditional)
UDP-glucose + Sinapate <=> UDP + 1-O-Sinapoyl-beta-D-glucose (rxn01713; conditional)
  requires: sinapate 1-glucosyltransferase (EC 2.4.1.120)
L-Malate + 1-O-Sinapoyl-beta-D-glucose <=> D-Glucose + Sinapoyl malate (rxn02382; conditional)
L-Malate + 1-O-Sinapoyl-beta-D-glucose <=> beta-D-Glucose + Sinapoyl malate (rxn15399; gapfilling)
L-Malate + 1-O-Sinapoyl-beta-D-glucose <=> Sinapoyl malate + alpha-D-Glucose (rxn15400; gapfilling)
NADPH + O2 + H+ + Ferulate <=> H2O + NADP + 5-Hydroxyferulate (rxn02554; conditional)
ATP + CoA + 5-Hydroxyferulate <=> PPi + AMP + 5-Hydroxyferuloyl-CoA (rxn04437; conditional)
S-Adenosyl-L-methionine + 5-Hydroxyferuloyl-CoA <=> S-Adenosyl-homocysteine + H+ + Sinapoyl-CoA (rxn04432; conditional)
H2O + NAD + Ferulaldehyde <=> NADH + 2 H+ + Ferulate (rxn03970; conditional)
H2O + NADP + Ferulaldehyde <=> NADPH + 2 H+ + Ferulate (rxn03971; conditional)

These steps belong to the pathway Phenylpropanoid biosynthesis.